Compound: N-Acetyl-beta-muramate 6-phosphate
KEGG compound C19770

Properties:
* Formula: C11H20NO11P
* Exact mass: 373.0774
* Mol weight: 373.25

Reactions:
* ATP + 1,6-Anhydro-N-acetyl-beta-muramate + H2O <=> ADP + N-Acetyl-beta-muramate 6-phosphate (R09640, EC 2.7.1.170)

Cross-references:
* PubChem: 135626237
* PDB-CCD: J79[PDBj]
